IER3 (immediate early response 3)
Homo sapiens, PhosphoSitePlus regulatory sites

Protein type: Apoptosis; Membrane protein, integral
UniProt: P46695

Modified sites with a known effect (1):
- T18 phosphorylation: MTILQAPtPAPSTIP | process: apoptosis, inhibited | PMID 12356731
